EC 3.5.1.6: beta-ureidopropionase (BRENDA) (part 3 of 3)
Reaction: 3-ureidopropanoate + H2O = beta-Alanine + CO2 + NH3

Protein in Burkholderia cepacia: plant pathogen, opportunistic pathogen in humans, ATCC 25416 [West 1997]
Natural substrates and products in Burkholderia cepacia: N-carbamoyl-beta-alanine + H2O -> ? [West 1997]
Substrates and products in Burkholderia cepacia: N-carbamoyl-beta-alanine + H2O => beta-alanine + CO2 + NH3 (L enantiomer specific hydrolysis) [West 1997]; N-carbamoyl-DL-beta-aminoisobutyrate + H2O -> DL-beta-aminoisobutyrate + CO2 + NH3 [West 1997]
Inhibitors (-) in Burkholderia cepacia: chloramphenicol [West 1997]
Specific activity in Burkholderia cepacia: 0.00000006 µmol/min/mg (nitrogen source ammonium sulfate, carbon source succinate) [West 1997]; 0.00000008 µmol/min/mg (nitrogen source ammonium sulfate, carbon source glucose) [West 1997]; 0.00000032 µmol/min/mg (nitrogen source beta-alanine, carbon source glucose) [West 1997]; 0.00000062 µmol/min/mg (nitrogen source aminoisobutyric acid, carbon source glucose) [West 1997]; 0.00000208 µmol/min/mg (nitrogen source uracil, carbon source glucose) [West 1997]; 0.00000252 µmol/min/mg (nitrogen source dihydrouracil, carbon source glucose) [West 1997]; 0.00000333 µmol/min/mg (nitrogen source cytosine, carbon source glucose) [West 1997]; 0.00000412 µmol/min/mg (nitrogen source 5-methylcytosine, carbon source glucose) [West 1997]; 0.00000867 µmol/min/mg (nitrogen source thymine, carbon source glucose) [West 1997]

Protein in Agrobacterium tumefaciens C58 / ATCC 33970: studied in [Martinez-Gomez 2009, Martinez-Gomez 2011]
Substrates and products in Agrobacterium tumefaciens C58 / ATCC 33970: 2-amino-3-ureidopropionic acid + H2O -> 3-aminoalanine + CO2 + NH3 [Martinez-Gomez 2009]; 2-methyl-3-ureidopropionic acid + H2O -> alpha-methyl-beta-alanine + CO2 + NH3 [Martinez-Gomez 2009]; 2-phenyl-3-ureidopropionic acid + H2O -> 3-amino-2-phenylpropanoic acid + CO2 + NH3 [Martinez-Gomez 2009]; 2-ureidoethane phosphonic acid + H2O -> ciliatine + CO2 + NH3 [Martinez-Gomez 2009]; N-carbamoyl-beta-alanine + H2O -> beta-alanine + CO2 + NH3 [Martinez-Gomez 2009, Martinez-Gomez 2011]; N-carbamoyl-glycine + H2O -> glycine + CO2 + NH3 [Martinez-Gomez 2011]; N-carbamoyl-L-alanine + H2O -> L-alanine + CO2 + NH3 [Martinez-Gomez 2011]; N-carbamoyl-L-methionine + H2O -> L-methionine + CO2 + NH3 [Martinez-Gomez 2011]; N-carbamoyl-L-phenylalanine + H2O -> L-phenylalanine + CO2 + NH3 [Martinez-Gomez 2011]

Protein in Drosophila melanogaster: pyd3 mutations are viable and fertile as homozygotes and no morphological changes are evident in these flies [Rawls 2006]; studied in [Lundgren 2007a, Schnackerz 2008, Lundgren 2008]
Natural substrates and products in Drosophila melanogaster: the enzyme is involved in the pyrimidine catabolism [Rawls 2006]
Substrates and products in Drosophila melanogaster: N-carbamoyl-beta-alanine + H2O -> beta-alanine + CO2 + NH3 [Schnackerz 2008]; N-carbamoyl-beta-aminoisobutyrate + H2O -> beta-aminoisobutyrate + CO2 + NH3 [Schnackerz 2008]
Subunits in Drosophila melanogaster: subunit: 44000 Da [Schnackerz 2008]
Crystal structure in Drosophila melanogaster: crystals of the recombinant enzyme from Drosophila melanogaster are obtained by the hanging-drop vapour-diffusion method [Lundgren 2007a]; sitting drop vapor diffusion method, crystal structure is determined to 2.8 A resolution [Lundgren 2008]
Names used in Drosophila melanogaster: beta-alanine synthase [Lundgren 2007a, Schnackerz 2008, Lundgren 2008]

Protein in Mus musculus: mouse [Matthews 1987, Traut 1984]; studied in [Wasternack 1979, Waldmann 1990, Ogawa 1994a]
Natural substrates and products in Mus musculus: N-carbamoyl-beta-alanine + H2O -> ? [Matthews 1987, Traut 1984, Wasternack 1979, Waldmann 1990, Ogawa 1994a]
Substrates and products in Mus musculus: N-carbamoyl-beta-alanine + H2O => beta-alanine + CO2 + NH3 (L enantiomer specific hydrolysis) [Matthews 1987, Traut 1984, Wasternack 1979, Waldmann 1990, Ogawa 1994a]
Source tissue in Mus musculus: liver [Matthews 1987, Traut 1984, Wasternack 1979, Waldmann 1990, Ogawa 1994a]
Purification in Mus musculus: partially [Waldmann 1990]
Names used in Mus musculus: beta-alanine synthase [Matthews 1987]; beta-ureidopropionate decarbamylase [Matthews 1987]

Protein in Rhodobacter capsulatus: facultative phototrophic bacterium, strain R10 [Kaspari 1981]
Natural substrates and products in Rhodobacter capsulatus: N-carbamoyl-beta-alanine + H2O -> ? [Kaspari 1981]
Substrates and products in Rhodobacter capsulatus: N-carbamoyl-beta-alanine + H2O => beta-alanine + CO2 + NH3 (L enantiomer specific hydrolysis) [Kaspari 1981]
KM in Rhodobacter capsulatus: 3.5 mM for beta-ureidopropionic acid [Kaspari 1981]
Specific activity in Rhodobacter capsulatus: 0.005 µmol/min/mg (nitrogen source 6 mM NH4Cl) [Kaspari 1981]; 0.041 µmol/min/mg (nitrogen source 1 mM NH4Cl) [Kaspari 1981]; 0.048 µmol/min/mg (nitrogen source 3 mM uracil) [Kaspari 1981]
pH optimum in Rhodobacter capsulatus: 8.2-8.6 [Kaspari 1981]

Protein in Solanum lycopersicum: heat-sensitive tomato variant, gene SlUPB1; heat-tolerant tomato variant CL5915-93D4-1-0-3, gene SlUPB1 [Shen 2014]
Function in Solanum lycopersicum: physiological function (expression of a gene encoding beta-ureidopropionase is critical for pollen germination in tomatoes. beta-Alanine effectively enhances pollen germination in tomatoes with low SlUPB1 expression. beta-Alanine may play a role in pollen germination under both optimal and high temperatures) [Shen 2014]
Source tissue in Solanum lycopersicum: stamen (in the anthesis stage, gene SlUPB1 expression in heat-tolerant tomato variant CL5915 stamens, growing at 35/30°C (day/night), is 2.16 and 2.93times greater than that in a heat-sensitive tomato variant L4783 cultivated at 30/25°C or 25/20°C, respectively) [Shen 2014]
Variants in Solanum lycopersicum: transgenic overexpression of SlUPB1 in tomato, upregulation of gene SlUPB1 in heat-sensitive variant L4783 and downregulation of gene SlUPB1 in heat-tolerant variant CL5915. Pollen germination rates of transgenics overexpressing SlUPB1 are higher than germination rates of the background tomato L4783. Germination rates of transgenics downregulating SlUPB1 are significantly lower than germination rates of background tomato CL5915 [Shen 2014]; transgenic overexpression of SlUPB1 in tomato, upregulatiopn of gene SlUPB1 in heat-sensitive variant L4783 and downregulation of gene SlUPB1 in heat-tolerant variant CL5915. Pollen germination rates of transgenics overexpressing SlUPB1 are higher than germination rates of the background tomato L4783. Germination rates of transgenics downregulating SlUPB1 are significantly lower than germination rates of background tomato CL5915 [Shen 2014]
Cloning in Solanum lycopersicum: gene SIUPB1, cloning, transgenic overexpression by Agrobacterium tumefaciens-mediated transformation, and expression analysis [Shen 2014]; gene SIUPB1, cloning, transgenic overexpression, and expression analysis [Shen 2014]

Protein in Canis lupus familiaris: studied in [Campbell 1960, Caravaca 1958]
Natural substrates and products in Canis lupus familiaris: N-carbamoyl-beta-alanine + H2O -> ? [Campbell 1960, Caravaca 1958]
Substrates and products in Canis lupus familiaris: N-carbamoyl-beta-alanine + H2O => beta-alanine + CO2 + NH3 (L enantiomer specific hydrolysis) [Campbell 1960, Caravaca 1958]; N-carbamoyl-DL-beta-aminoisobutyrate + H2O -> DL-beta-aminoisobutyrate + CO2 + NH3 [Caravaca 1958]
Specific activity in Canis lupus familiaris: 0.074 µmol/min/mg [Caravaca 1958]
Source tissue in Canis lupus familiaris: liver [Campbell 1960, Caravaca 1958]

Protein in Oryctolagus cuniculus: studied in [Campbell 1960, Caravaca 1958]
Natural substrates and products in Oryctolagus cuniculus: N-carbamoyl-beta-alanine + H2O -> ? [Campbell 1960, Caravaca 1958]
Substrates and products in Oryctolagus cuniculus: N-carbamoyl-beta-alanine + H2O => beta-alanine + CO2 + NH3 (L enantiomer specific hydrolysis) [Campbell 1960, Caravaca 1958]; N-carbamoyl-DL-beta-aminoisobutyrate + H2O -> DL-beta-aminoisobutyrate + CO2 + NH3 [Caravaca 1958]
Specific activity in Oryctolagus cuniculus: 0.035 µmol/min/mg [Caravaca 1958]
Source tissue in Oryctolagus cuniculus: liver [Campbell 1960, Caravaca 1958]

Protein in Pigeon: studied in [Campbell 1960, Caravaca 1958]
Natural substrates and products in Pigeon: N-carbamoyl-beta-alanine + H2O -> ? [Campbell 1960, Caravaca 1958]
Substrates and products in Pigeon: N-carbamoyl-beta-alanine + H2O => beta-alanine + CO2 + NH3 (L enantiomer specific hydrolysis) [Campbell 1960, Caravaca 1958]; N-carbamoyl-DL-beta-aminoisobutyrate + H2O -> DL-beta-aminoisobutyrate + CO2 + NH3 [Caravaca 1958]
Specific activity in Pigeon: 0.084 µmol/min/mg [Caravaca 1958]
Source tissue in Pigeon: liver [Campbell 1960, Caravaca 1958]

Protein in Comamonas sp.: studied in [Ogawa 1994a]; E222c [Ogawa 1994b]
Natural substrates and products in Comamonas sp.: N-carbamoyl-beta-alanine + H2O -> ? [Ogawa 1994a, Ogawa 1994b]
Substrates and products in Comamonas sp.: N-carbamoyl-beta-alanine + H2O => beta-alanine + CO2 + NH3 [Ogawa 1994a]; N-carbamoyl-beta-alanine + H2O => beta-alanine + CO2 + NH3 (N-carbamoyl-D-amino acid hydrolyzing activity) [Ogawa 1994b]
Specific activity in Comamonas sp.: 0.00000312 µmol/min/mg [Ogawa 1994b]

Protein in Blastobacter sp.: A17p-4 [Ogawa 1994b]
Natural substrates and products in Blastobacter sp.: N-carbamoyl-beta-alanine + H2O -> ? [Ogawa 1994b]
Substrates and products in Blastobacter sp.: N-carbamoyl-beta-alanine + H2O => beta-alanine + CO2 + NH3 (N-carbamoyl-D-amino acid hydrolyzing activity) [Ogawa 1994b]; N-carbamoyl-DL-beta-aminoisobutyrate + H2O -> DL-beta-aminoisobutyrate + CO2 + NH3 [Ogawa 1994b]
Specific activity in Blastobacter sp.: 0.0000155 µmol/min/mg [Ogawa 1994b]

Protein in Dictyostelium discoideum: studied in [Schnackerz 2008]
Substrates and products in Dictyostelium discoideum: N-carbamoyl-beta-alanine + H2O -> beta-alanine + CO2 + NH3 [Schnackerz 2008]; N-carbamoyl-beta-aminoisobutyrate + H2O -> beta-aminoisobutyrate + CO2 + NH3 [Schnackerz 2008]
Names used in Dictyostelium discoideum: beta-alanine synthase [Schnackerz 2008]

Protein in Clostridium uracilicum M5-2: studied in [Matthews 1987, Kaspari 1981, Wasternack 1979, Campbell 1960]
Natural substrates and products in Clostridium uracilicum M5-2: N-carbamoyl-beta-alanine + H2O -> ? [Matthews 1987, Kaspari 1981, Wasternack 1979, Campbell 1960]
Substrates and products in Clostridium uracilicum M5-2: N-carbamoyl-beta-alanine + H2O => beta-alanine + CO2 + NH3 (L enantiomer specific hydrolysis) [Matthews 1987, Kaspari 1981, Wasternack 1979, Campbell 1960]

Protein in Escherichia coli: studied in [Traut 1984]
Natural substrates and products in Escherichia coli: N-carbamoyl-beta-alanine + H2O -> ? [Traut 1984]
Substrates and products in Escherichia coli: N-carbamoyl-beta-alanine + H2O => beta-alanine + CO2 + NH3 (L enantiomer specific hydrolysis) [Traut 1984]

Protein in Rattus rattus Cd: Sprague-Dawley rats, CD strain [Hardiman 1983]
Natural substrates and products in Rattus rattus Cd: N-carbamoyl-beta-alanine + H2O -> ? [Hardiman 1983]
Substrates and products in Rattus rattus Cd: N-carbamoyl-beta-alanine + H2O => beta-alanine + CO2 + NH3 (L enantiomer specific hydrolysis) [Hardiman 1983]

Protein in Agrobacterium sp. / Arthrobacter sp. / Bacillus sp. (in: Bacteria): studied in [Ogawa 1994b]
Natural substrates and products in Agrobacterium sp. / Arthrobacter sp. / Bacillus sp. (in: Bacteria): N-carbamoyl-beta-alanine + H2O -> ? [Ogawa 1994b]
Substrates and products in Agrobacterium sp. / Arthrobacter sp. / Bacillus sp. (in: Bacteria): N-carbamoyl-beta-alanine + H2O => beta-alanine + CO2 + NH3 (L enantiomer specific hydrolysis) [Ogawa 1994b]

Protein in Comamonas sp. E222c: E222c [Ogawa 1994b]
Natural substrates and products in Comamonas sp. E222c: N-carbamoyl-beta-alanine + H2O -> ? [Ogawa 1994b]
Substrates and products in Comamonas sp. E222c: N-carbamoyl-beta-alanine + H2O => beta-alanine + CO2 + NH3 (N-carbamoyl-D-amino acid hydrolyzing activity) [Ogawa 1994b]

Protein in Solanum lycopersicum CL5915: heat-tolerant tomato variant CL5915-93D4-1-0-3, gene SlUPB1 [Shen 2014]

Protein in Solanum lycopersicum L4783: heat-sensitive tomato variant, gene SlUPB1 [Shen 2014]

References:
[Matthews 1987] Matthews, M.M.; Traut, T.W. Regulation of N-carbamoyl-beta-alanine amidohydrolase, the terminal enzyme in pyrimidine catabolism, by ligand-induced change in polymerization (1987), J. Biol. Chem., 262, 7232-7237.
[Traut 1984] Traut, T.W.; Loechel, S. Pyrimidine catabolism: individual characterization of the three sequential enzymes with a new assay (1984), Biochemistry, 23, 2533-2539.
[Hardiman 1983] Hardiman, M.K.; Alfant, M.; Wakelin, V.P.; Tremblay, G.C. Capacity of rat liver for pyrimidine synthesis and catabolism during fetal and neonatal development (1983), Arch. Biochem. Biophys., 224, 326-331.
[Kaspari 1981] Kaspari, H. Repression of beta-ureidopropionase by ammonia in Rhodopseudomonas capsulata (1981), J. Gen. Microbiol., 122, 95-100.
[Wasternack 1979] Wasternack, C.; Lippmann, G.; Reinbotte, H. Pyrimidine-degrading enzymes purification and properties of beta-ureidopropionase of Euglena gracilis (1979), Biochim. Biophys. Acta, 570, 341-351.
[Campbell 1960] Campbell, L.L. Reductive degradation of pyrimidines. V. Enzymatic conversion of N-carbamyl-beta-alanine to beta-alanine, carbon dioxide and ammonia (1960), J. Biol. Chem., 235, 2375-2379.
[Caravaca 1958] Caravaca, J.; Grisolia, S. Enzymatic decarbamylation of carbamyl beta-alanine and carbamyl beta-aminoisobutyric acid (1958), J. Biol. Chem., 231, 357-365.
[Waldmann 1990] Waldmann, G.; Podschun, B. Assay for beta-ureidopropionase by high-performance liquid chromatography (1990), Anal. Biochem., 188, 233-236.
[Ogawa 1994a] Ogawa, J.; Shimizu, S. beta-Ureidopropionase with N-carbamoyl-alpha-L-amino acid amidohydrolase activity from an aerobic bacterium, Pseudomonas putida IFO 12996 (1994), Eur. J. Biochem., 223, 625-630.
[Ogawa 1994b] Ogawa, J.; Kaimura, T.; Yamada, H.; Shimizu, S. Evaluation of pyrimidine- and hydantoin-degrading enzyme activities in aerobic bacteria (1994), FEMS Microbiol. Lett., 122, 55-60.
[West 1997] West, T.P. Reductive catabolism of uracil and thymine by Burkholderia cepacia (1997), Arch. Microbiol., 168, 237-239.
[Rawls 2006] Rawls, J.M. Analysis of pyrimidine catabolism in Drosophila melanogaster using epistatic interactions with mutations of pyrimidine biosynthesis and beta-alanine metabolism (2006), Genetics, 172, 1665-1674.
[Lundgren 2007a] Lundgren, S.; Andersen, B.; Piskur, J.; Dobritzsch, D. Crystallization and preliminary X-ray data analysis of beta-alanine synthase from Drosophila melanogaster (2007), Acta Crystallogr. Sect. F, 63, 874-877.
[Schnackerz 2008] Schnackerz, K.D.; Dobritzsch, D. Amidohydrolases of the reductive pyrimidine catabolic pathway: Purification, characterization, structure, reaction mechanisms and enzyme deficiency (2008), Biochim. Biophys. Acta, 1784, 431-444.
[Lundgren 2008] Lundgren, S.; Lohkamp, B.; Andersen, B.; Piskur, J.; Dobritzsch, D. The crystal structure of beta-alanine synthase from Drosophila melanogaster reveals a homooctameric helical turn-like assembly (2008), J. Mol. Biol., 377, 1544-1559.
[Martinez-Gomez 2009] Martinez-Gomez, A.I.; Martinez-Rodriguez, S.; Pozo-Dengra, J.; Tessaro, D.; Servi, S.; Clemente-Jimenez, J.M.; Rodriguez-Vico, F.; Las Heras-Vazquez, F.J. Potential application of N-carbamoyl-beta-alanine amidohydrolase from Agrobacterium tumefaciens C58 for beta-amino acid production (2009), Appl. Environ. Microbiol., 75, 514-520.
[Martinez-Gomez 2011] Martinez-Gomez, A.I.; Andujar-Sanchez, M.; Clemente-Jimenez, J.M.; Neira, J.L.; Rodriguez-Vico, F.; Martinez-Rodriguez, S.; Las Heras-Vazquez, F.J. N-Carbamoyl-beta-alanine amidohydrolase from Agrobacterium tumefaciens C58: a promiscuous enzyme for the production of amino acids (2011), J. Chromatogr. B, 879, 3277-3282.
[Shen 2014] Shen, Y.; Chen, Y.; Liu, H.; Chiang, F.; Wang, Y.; Hou, L.; Lin, J.; Lin, C.; Lin, H.; Lai, H.; Jeng, S. Expression of a gene encoding beta-ureidopropionase is critical for pollen germination in tomatoes (2014), Physiol. Plant., 150, 425-435.